Menaquinone biosynthesis in Mycobacteroides abscessus (strain ATCC 19977 / DSM 44196 / CCUG 20993 / CIP 104536 / JCM 13569 / NCTC 13031 / TMC 1543 / L948) (Mycobacterium abscessus)

Class: Quinol/quinone metabolism

Member: 2-succinyl-5-enolpyruvyl-6-hydroxy-3-cyclohexene-1-carboxylate synthase, gene menD (MAB_3933c), UniProt B1MHC6, EC 2.2.1.9
  isochorismate + 2-oxoglutarate + H(+) = 5-enolpyruvoyl-6-hydroxy-2-succinyl-cyclohex-3-ene-1-carboxylate + CO2 [RHEA:25593]
  Cofactors: Mg(2+), Mn(2+), thiamine diphosphate
  Function: Catalyzes the thiamine diphosphate-dependent decarboxylation of 2-oxoglutarate and the subsequent addition of the resulting succinic semialdehyde-thiamine pyrophosphate anion to isochorismate to yield 2-succinyl-5-enolpyruvyl-6-hydroxy-3-cyclohexene-1-carboxylate (SEPHCHC).
  Evidence for the pathway: by sequence model

Sub-pathway: menaquinol from 1,4-dihydroxy-2-naphthoate
Step 2 of 2: Demethylmenaquinone methyltransferase, gene menG (MAB_3930c), UniProt B1MHC3, EC 2.1.1.163
  a 2-demethylmenaquinol + S-adenosyl-L-methionine = a menaquinol + S-adenosyl-L-homocysteine + H(+) [RHEA:42640]
  Evidence for the pathway: by sequence model
